cytosolic iron-sulfur assembly component 3
KEGG ortholog K26404
Symbol: CIAO3

[Functional classification]
KEGG Orthology (KO) > Not Included in Pathway or Brite > Unclassified: signaling and cellular processes > Signaling proteins

[Genes in model organisms]
Homo sapiens (human): CIAO3
Mus musculus (house mouse): Ciao3
Drosophila melanogaster (fruit fly): CG17683
Caenorhabditis elegans (nematode): oxy-4
Arabidopsis thaliana (thale cress): NAR1
Rattus norvegicus (rat): Ciao3
Danio rerio (zebrafish): ciao3
Schizosaccharomyces pombe (fission yeast): nar1
Oryza sativa japonica (Japanese rice): 4334110

[References]
Huang J et al. IOP1, a novel hydrogenase-like protein that modulates hypoxia-inducible factor-1alpha activity. Biochem J 401:341-52 (2007) doi:10.1042/BJ20060635
